Level of organisation: Tissue
Component: object Adenoma (D000236), action increased
Upstream events: Hyperplasia, ovarian epithelium
Downstream events: Promotion, Ovarian Cancer

Name: Promotion, ovarian adenomas
Key event 1053, AOP-Wiki

Part of:
- Antiestrogen activity leading to ovarian adenomas and granular cell tumors in the mouse (AOP 165, as adverse outcome)
- Hypothalamus estrogen receptors activity suppression leading to ovarian cancer via ovarian epithelial cell hyperplasia (AOP 440, as adverse outcome)